spindle assembly abnormal protein 6
KEGG ortholog K16487
Symbol: SAS-6, SASS6

[Diseases]
- Primary microcephaly (H00269)

[Functional classification]
- KEGG Orthology (KO) > Brite Hierarchies > Protein families: genetic information processing > Chromosome and associated proteins
- Chromosome and associated proteins > Eukaryotic type > Centrosome formation proteins > Centriole proteins
- Chromosome and associated proteins > Eukaryotic type > Centrosome formation proteins > Centrosome duplication proteins > Centriole replication proteins

[Genes in model organisms]
- Homo sapiens (human): SASS6
- Mus musculus (house mouse): Sass6
- Drosophila melanogaster (fruit fly): Sas-6
- Rattus norvegicus (rat): Sass6
- Danio rerio (zebrafish): sass6

[References]
- Leidel S et al. SAS-6 defines a protein family required for centrosome duplication in C. elegans and in human cells. Nat Cell Biol 7:115-25 (2005) doi:10.1038/ncb1220
